Cofactor and Prosthetic Group Biosynthesis in Escherichia coli DH5[alpha]
Subsystem of iEC1368_DH5a, a genome-scale metabolic model of Escherichia coli DH5[alpha]. It holds 227 reactions and 179 genes.
The model file names no subsystems; reactions are grouped by the subsystem or pathway that their identifiers have in BiGG, VMH, KEGG or MetaCyc, so a group may be only a fragment of its pathway.

reaction | equation | compartment | EC | gene rule | PMID
ADCS: 4-amino-4-deoxychorismate synthase | Chorismate + L-Glutamine → 4-amino-4-deoxychorismate + L-Glutamate | cytosol | 2.6.1.85 | PabA and PabB | -
ADCL: 4-aminobenzoate synthase | 4-amino-4-deoxychorismate → 4-Aminobenzoate + H+ + Pyruvate | cytosol | 4.1.3.38 | PabC | -
DHPS2: Dihydropteroate synthase | 4-Aminobenzoate + 6-hydroxymethyl-dihydropterin pyrophosphate → Dihydropteroate + Diphosphate | cytosol | 2.5.1.15 | FolP | -
DHFS: Dihydrofolate synthase | ATP + Dihydropteroate + L-Glutamate → ADP + 7,8-Dihydrofolate + H+ + Phosphate | cytosol | 6.3.2.12, 6.3.2.17 | FolC | -
DHFR: Dihydrofolate reductase | 7,8-Dihydrofolate + H+ + NADPH ⇌ NADP+ + 5,6,7,8-Tetrahydrofolate | cytosol | 1.5.1.3 | FolM or FolA | -
DXPS: 1-deoxy-D-xylulose 5-phosphate synthase | Glyceraldehyde 3-phosphate + H+ + Pyruvate → CO2 + 1-deoxy-D-xylulose 5-phosphate | cytosol | 2.2.1.7 | Dxs | -
DXPRIi: 1-deoxy-D-xylulose reductoisomerase | 1-deoxy-D-xylulose 5-phosphate + H+ + NADPH → 2-C-methyl-D-erythritol 4-phosphate + NADP+ | cytosol | 1.1.1.267 | Dxr | -
MEPCT: 2-C-methyl-D-erythritol 4-phosphate cytidylyltransferase | 2-C-methyl-D-erythritol 4-phosphate + CTP + H+ → 4-(cytidine 5'-diphospho)-2-C-methyl-D-erythritol + Diphosphate | cytosol | 2.7.7.60 | IspD | -
CDPMEK: 4-(cytidine 5'-diphospho)-2-C-methyl-D-erythritol kinase | 4-(cytidine 5'-diphospho)-2-C-methyl-D-erythritol + ATP → 2-phospho-4-(cytidine 5'-diphospho)-2-C-methyl-D-erythritol + ADP + H+ | cytosol | 2.7.1.148 | IspE | -
MECDPS: 2-C-methyl-D-erythritol 2,4-cyclodiphosphate synthase | 2-phospho-4-(cytidine 5'-diphospho)-2-C-methyl-D-erythritol → 2-C-methyl-D-erythritol 2,4-cyclodiphosphate + CMP | cytosol | 4.6.1.12 | IspF | -
MECDPDH5: 2C-methyl-D-erythritol 2,4 cyclodiphosphate dehydratase | 2-C-methyl-D-erythritol 2,4-cyclodiphosphate + 2 Flavodoxin reduced + H+ → 2 Flavodoxin semi oxidized + 1-hydroxy-2-methyl-2-(E)-butenyl 4-diphosphate + H2O | cytosol | - | (FldB and IspG) or (FldA and IspG) | -
DMPPS: 1-hydroxy-2-methyl-2-(E)-butenyl 4-diphosphate reductase (dmpp) | 1-hydroxy-2-methyl-2-(E)-butenyl 4-diphosphate + H+ + NADH → Dimethylallyl diphosphate + H2O + NAD+ | cytosol | 1.17.1.2 | IspH | -
DMATT: Dimethylallyltranstransferase | Dimethylallyl diphosphate + Isopentenyl diphosphate → Geranyl diphosphate + Diphosphate | cytosol | 2.5.1.1 | IspA | -
GRTT: Geranyltranstransferase | Geranyl diphosphate + Isopentenyl diphosphate → Farnesyl diphosphate + Diphosphate | cytosol | 2.5.1.10 | IspA | -
HEMEOS: Heme O synthase | Farnesyl diphosphate + H2O + Protoheme → Heme O + Diphosphate | cytosol | 2.5.1.- | CyoE | -
OCTDPS: Octaprenyl pyrophosphate synthase | Farnesyl diphosphate + 5 Isopentenyl diphosphate → All-trans-Octaprenyl diphosphate + 5 Diphosphate | cytosol | 2.5.1.90 | IspB | -
DHNAOT4: 1,4-dihydroxy-2-naphthoate octaprenyltransferase | 1,4-Dihydroxy-2-naphthoate + H+ + All-trans-Octaprenyl diphosphate → 2-Demethylmenaquinol 8 + CO2 + Diphosphate | cytosol | 2.5.1.74 | MenA | -
AMMQLT8: S-adenosylmethione:2-demthylmenaquinole methyltransferase (menaquinone 8) | 2-Demethylmenaquinol 8 + S-Adenosyl-L-methionine → S-Adenosyl-L-homocysteine + H+ + Menaquinol 8 | cytosol | 2.1.1.163 | UbiE | -
HBZOPT: Hydroxybenzoate octaprenyltransferase | 4-Hydroxybenzoate + All-trans-Octaprenyl diphosphate → 3-Octaprenyl-4-hydroxybenzoate + Diphosphate | cytosol | 2.5.1.39 | UbiA | -
OPHBDC: Octaprenyl-hydroxybenzoate decarboxylase | 3-Octaprenyl-4-hydroxybenzoate + H+ → 2-Octaprenylphenol + CO2 | cytosol | 4.1.1.98 | UbiD and UbiX | -
OPHHX: 2-Octaprenylphenol hydroxylase | 2-Octaprenylphenol + 0.5 O2 → 2-Octaprenyl-6-hydroxyphenol | cytosol | - | UbiB | -
OHPHM: 2-octaprenyl-6-hydroxyphenol methylase | 2-Octaprenyl-6-hydroxyphenol + S-Adenosyl-L-methionine → 2-Octaprenyl-6-methoxyphenol + S-Adenosyl-L-homocysteine + H+ | cytosol | 2.1.1.222 | UbiG | -
OMPHHX: 2-octaprenyl-6-methoxyphenol hydroxylase | 2-Octaprenyl-6-methoxyphenol + 0.5 O2 → 2-Octaprenyl-6-methoxy-1,4-benzoquinol | cytosol | - | UbiH | -
OMBZLM: 2-Octaprenyl-6-methoxy-benzoquinol methylase | 2-Octaprenyl-6-methoxy-1,4-benzoquinol + S-Adenosyl-L-methionine → 2-Octaprenyl-3-methyl-6-methoxy- 1,4-benzoquinol + S-Adenosyl-L-homocysteine + H+ | cytosol | 2.1.1.201 | UbiE | -
OMMBLHX: 2-Octaprenyl-3-methyl-6-methoxy-1,4-benzoquinol hydroxylase | 2-Octaprenyl-3-methyl-6-methoxy- 1,4-benzoquinol + 0.5 O2 → 2-Octaprenyl-3-methyl-5-hydroxy-6-methoxy-1,4-benzoquinol | cytosol | - | UbiF | -
DMQMT: 3-Dimethylubiquinonol 3-methyltransferase | 2-Octaprenyl-3-methyl-5-hydroxy-6-methoxy-1,4-benzoquinol + S-Adenosyl-L-methionine → S-Adenosyl-L-homocysteine + H+ + Ubiquinol-8 | cytosol | 2.1.1.64 | UbiG | -
OMMBLHX3: 2-Octaprenyl-3-methyl-6-methoxy-1,4-benzoquinol hydroxylase (anaerobic) | 2-Octaprenyl-3-methyl-6-methoxy- 1,4-benzoquinol + 2 ATP + 3 H2O + NAD+ → 2-Octaprenyl-3-methyl-5-hydroxy-6-methoxy-1,4-benzoquinol + 2 ADP + 3 H+ + NADH + 2 Phosphate | cytosol | - | - | -
OMPHHX3: 2-octaprenyl-6-methoxyphenol hydroxylase (anaerobic) | 2-Octaprenyl-6-methoxyphenol + 2 ATP + 3 H2O + NAD+ → 2-Octaprenyl-6-methoxy-1,4-benzoquinol + 2 ADP + 3 H+ + NADH + 2 Phosphate | cytosol | - | - | -
OPHHX3: 2-Octaprenylphenol hydroxylase (anaerobic) | 2-Octaprenylphenol + 2 ATP + 3 H2O + NAD+ → 2-Octaprenyl-6-hydroxyphenol + 2 ADP + 3 H+ + NADH + 2 Phosphate | cytosol | - | - | -
UDCPDPS: Undecaprenyl diphosphate synthase | Farnesyl diphosphate + 8 Isopentenyl diphosphate → 8 Diphosphate + Undecaprenyl diphosphate | cytosol | 2.5.1.31 | IspU | -
IPDDI: Isopentenyl-diphosphate D-isomerase | Isopentenyl diphosphate ⇌ Dimethylallyl diphosphate | cytosol | 5.3.3.2 | Idi | -
IPDPS: 1-hydroxy-2-methyl-2-(E)-butenyl 4-diphosphate reductase (ipdp) | 1-hydroxy-2-methyl-2-(E)-butenyl 4-diphosphate + H+ + NADH → H2O + Isopentenyl diphosphate + NAD+ | cytosol | 1.17.1.2 | IspH | -
MECDPDH2: 2C-methyl-D-erythritol 2,4 cyclodiphosphate dehydratase | 2-C-methyl-D-erythritol 2,4-cyclodiphosphate + NADH → 1-hydroxy-2-methyl-2-(E)-butenyl 4-diphosphate + H2O + NAD+ | cytosol | - | IspG | -
PDX5PS: Pyridoxine 5'-phosphate synthase | 1-deoxy-D-xylulose 5-phosphate + NAD+ + O-Phospho-4-hydroxy-L-threonine → CO2 + 2 H2O + H+ + NADH + Pyridoxine 5'-phosphate + Phosphate | cytosol | - | PdxA and PdxJ | -
PDX5PO2: Pyridoxine 5'-phosphate oxidase (anaerboic | NAD+ + Pyridoxine 5'-phosphate → H+ + NADH + Pyridoxal 5'-phosphate | cytosol | - | - | -
ALATA_D2: D-alanine transaminase | D-Alanine + Pyridoxal 5'-phosphate → Pyridoxamine 5'-phosphate + Pyruvate | cytosol | - | GlyA or LtaE | -
HYPOE: Hypothetical enyme | H2O + Pyridoxamine 5'-phosphate → Phosphate + Pyridoxamine | cytosol | 3.1.3.74 | - | -
PYDAMK: Pyridoxamine kinase | ATP + Pyridoxamine → ADP + H+ + Pyridoxamine 5'-phosphate | cytosol | 2.7.1.35 | PdxK | -
PYAM5PO: Pyridoxamine 5'-phosphate oxidase | H2O + O2 + Pyridoxamine 5'-phosphate → Hydrogen peroxide + Ammonium + Pyridoxal 5'-phosphate | cytosol | 1.4.3.5 | PdxH | -
ALATA_L2: Alanine transaminase | L-Alanine + Pyridoxal 5'-phosphate → Pyridoxamine 5'-phosphate + Pyruvate | cytosol | - | LtaE or GlyA | -
PYDXPP: Pyridoxal 5-phosphate phosphatase | H2O + Pyridoxal 5'-phosphate → Phosphate + Pyridoxal | cytosol | 3.1.3.74 | Cof or YigL or YbhA | -
PYDXK: Pyridoxal kinase | ATP + Pyridoxal → ADP + H+ + Pyridoxal 5'-phosphate | cytosol | 2.7.1.35 | PdxY or PdxK | -
PDX5POi: Pyridoxine 5'-phosphate oxidase | O2 + Pyridoxine 5'-phosphate → Hydrogen peroxide + Pyridoxal 5'-phosphate | cytosol | 1.4.3.5 | PdxH | -
PDXPP: Pyridoxine 5-phosphate phosphatase | H2O + Pyridoxine 5'-phosphate → Phosphate + Pyridoxine | cytosol | 3.1.3.74 | YbhA | -
PYDXNK: Pyridoxine kinase | ATP + Pyridoxine → ADP + H+ + Pyridoxine 5'-phosphate | cytosol | 2.7.1.35 | PdxK | -
THZPSN3: Thiazole phosphate synthesis | ATP + Dehydroglycine + 1-deoxy-D-xylulose 5-phosphate + H+ + IscS with bound sulfur + NADPH → 4-Methyl-5-(2-phosphoethyl)-thiazole + AMP + CO2 + 2 H2O + IscS sulfur acceptor protein + NADP+ + Diphosphate | cytosol | - | IscS and ThiF and ThiH and ThiI and ThiS | -
TMPPP: Thiamine-phosphate diphosphorylase | 2-Methyl-4-amino-5-hydroxymethylpyrimidine diphosphate + 4-Methyl-5-(2-phosphoethyl)-thiazole + H+ → Diphosphate + Thiamin monophosphate | cytosol | 2.5.1.3 | ThiE | -
TMPK: Thiamine-phosphate kinase | ATP + Thiamin monophosphate → ADP + Thiamine diphosphate | cytosol | 2.7.4.16 | ThiL | -
TDP: Thiamin pyrophosphatase | H2O + Thiamine diphosphate → H+ + Phosphate + Thiamin monophosphate | cytosol | 3.6.1.-, 3.6.1.15 | NudJ | -
ThDPAT: ThDP adenylyl transferase | ADP + H+ + Thiamine diphosphate → Adenosine thiamine triphosphate + Phosphate | cytosol | 2.7.7 | - | -
OXGDC2: 2-oxoglutarate decarboxylase | 2-Oxoglutarate + H+ + Thiamine diphosphate → CO2 + Succinate semialdehyde-thiamin diphosphate anion | cytosol | 4.1.1.71 | MenD | -
SHCHCS2: 2-succinyl-6-hydroxy-2,4-cyclohexadiene 1-carboxylate synthase | Isochorismate + Succinate semialdehyde-thiamin diphosphate anion → 2-Succinyl-6-hydroxy-2,4-cyclohexadiene-1-carboxylate + Pyruvate + Thiamine diphosphate | cytosol | - | MenD | -
SUCBZS: O-succinylbenzoate-CoA synthase | 2-Succinyl-6-hydroxy-2,4-cyclohexadiene-1-carboxylate → H2O + O-Succinylbenzoate | cytosol | 4.2.1.113 | MenC | -
SUCBZL: O-succinylbenzoate-CoA ligase | ATP + CoA + O-Succinylbenzoate → AMP + Diphosphate + O-Succinylbenzoyl-CoA | cytosol | 6.2.1.26 | MenE | -
DHNCOAS: 1,4-dihydroxy-2-napthoyl-CoA synthase | H+ + O-Succinylbenzoyl-CoA → 1,4-dihydroxy-2-napthoyl-CoA + H2O | cytosol | - | MenB | -
DHNCOAT: 1,4-dihydroxy-2-napthoyl-CoA thioesterase | 1,4-dihydroxy-2-napthoyl-CoA + H2O → CoA + 1,4-Dihydroxy-2-naphthoate + H+ | cytosol | - | YbgC | -
NPHS: Naphthoate synthase | O-Succinylbenzoyl-CoA → CoA + 1,4-Dihydroxy-2-naphthoate | cytosol | 4.1.3.36 | MenB | -
ICYSDS: ISC Cysteine desulfuration | L-Cysteine + IscS sulfur acceptor protein → L-Alanine + IscS with bound sulfur | cytosol | - | IscS | -
AOXSr2: 8-amino-7-oxononanoate synthase | L-Alanine + Pimeloyl-[acyl-carrier protein] → 8-Amino-7-oxononanoate + Acyl carrier protein + CO2 | cytosol | 2.3.1.47 | BioF | -
AMAOTr: Adenosylmethionine-8-amino-7-oxononanoate transaminase | 8-Amino-7-oxononanoate + S-Adenosyl-L-methionine ⇌ S-Adenosyl-4-methylthio-2-oxobutanoate + 7,8-Diaminononanoate | cytosol | 2.6.1.62 | BioA | -
DBTS: Dethiobiotin synthase | ATP + CO2 + 7,8-Diaminononanoate → ADP + Dethiobiotin + 3 H+ + Phosphate | cytosol | 6.3.3.3 | BioD | -
BTS5: Biotin synthase | [2Fe-2S] iron-sulfur cluster + S-Adenosyl-L-methionine + Dethiobiotin → [2Fe-1S] desulfurated iron-sulfur cluster + Biotin + 5'-Deoxyadenosine + H+ + L-Methionine | cytosol | - | BioB | -
I2FE2SR: ISC [2Fe-2S] regeneration | [2Fe-1S] desulfurated iron-sulfur cluster + IscS with bound sulfur + IscU scaffold protein → 4 H+ + IscS sulfur acceptor protein + IscU with bound [2Fe-2S] cluster | cytosol | - | IscS and IscU | -
I2FE2SS2: ISC [2Fe-2S] Synthesis II | FADH2 + 2 Fe2+ + 2 IscS with bound sulfur + IscU with bound [2Fe-2S] cluster → FAD + 6 H+ + 2 IscS sulfur acceptor protein + IscU with two bound [2Fe-2S] clusters | cytosol | - | CyaY and IscS and IscU | -
I4FE4SR: ISC [4Fe-4S] Reduction | FADH2 + 2 H+ + IscU with two bound [2Fe-2S] clusters → FAD + IscU with bound [4Fe-4S] cluster | cytosol | - | IscU | -
I4FE4ST: ISC [4Fe-4S] Transfer | 4 H+ + IscU with bound [4Fe-4S] cluster → [4Fe-4S] iron-sulfur cluster + IscU scaffold protein | cytosol | - | IscA and IscU | -
FESD1s: Iron-sulfur cluster damage (peroxide, spontaneous) | 2 [4Fe-4S] iron-sulfur cluster + Hydrogen peroxide + 2 H+ → 2 [3Fe-4S] damaged iron-sulfur cluster + 2 Iron (Fe3+) + 2 H2O | cytosol | - | none (spontaneous) | -
FESR: Iron-sulfur cluster repair | [3Fe-4S] damaged iron-sulfur cluster + Fe2+ → [4Fe-4S] iron-sulfur cluster | cytosol | - | YtfE | -
FESD2s: Iron-sulfur cluster damage (nitrous oxide, spontaneous) | 2 [4Fe-4S] iron-sulfur cluster + 2 H+ + 2 Nitric oxide → 2 [3Fe-4S] damaged iron-sulfur cluster + 2 Iron (Fe3+) + H2O + Nitrous oxide | cytosol | - | none (spontaneous) | -
FE3Ri: Fe(III) reduction | FADH2 + 2 Iron (Fe3+) → FAD + 2 Fe2+ + 2 H+ | cytosol | - | Fre | -
FCLT: Ferrochelatase | Fe2+ + Protoporphyrin → 2 H+ + Protoheme | cytosol | 4.99.1.1 | HemH | -
I2FE2SS: ISC [2Fe-2S] Synthesis | FADH2 + 2 Fe2+ + 2 IscS with bound sulfur + IscU scaffold protein → FAD + 6 H+ + 2 IscS sulfur acceptor protein + IscU with bound [2Fe-2S] cluster | cytosol | - | CyaY and IscS and IscU | -
I2FE2ST: ISC [2Fe-2S] Transfer | 4 H+ + IscU with bound [2Fe-2S] cluster → [2Fe-2S] iron-sulfur cluster + IscU scaffold protein | cytosol | - | IscA and IscU | -
S2FE2SS: SUF [2Fe-2S] Synthesis | ATP + FADH2 + 2 Fe2+ + H2O + SufBCD scaffold complex + 2 SufSE with bound sulfur → ADP + FAD + 7 H+ + Phosphate + SufBCD with bound [2Fe-2S] cluster + 2 SufSE sulfur acceptor complex | cytosol | - | CyaY and SufB and SufC and SufD and SufE and SufS | -
S2FE2SS2: SUF [2Fe-2S] Synthesis II | ATP + FADH2 + 2 Fe2+ + H2O + SufBCD with bound [2Fe-2S] cluster + 2 SufSE with bound sulfur → ADP + FAD + 7 H+ + Phosphate + SufBCD with two bound [2Fe-2S] clusters + 2 SufSE sulfur acceptor complex | cytosol | - | CyaY and SufB and SufC and SufD and SufE and SufS | -
S4FE4SR: SUF [4Fe-4S] Reduction | FADH2 + 2 H+ + SufBCD with two bound [2Fe-2S] clusters → FAD + SufBCD with bound [4Fe-4S] cluster | cytosol | - | SufB and SufC and SufD | -
S4FE4ST: SUF [4Fe-4S] Transfer | 4 H+ + SufBCD with bound [4Fe-4S] cluster → [4Fe-4S] iron-sulfur cluster + SufBCD scaffold complex | cytosol | - | SufA and SufB and SufC and SufD | -
LIPOS: Lipoate synthase | [4Fe-4S] iron-sulfur cluster + 2 S-Adenosyl-L-methionine + H+ + NAD+ + Octanoate (protein bound) → [2Fe-2S] iron-sulfur cluster + 2 5'-Deoxyadenosine + 2 Fe2+ + Lipoate (protein bound) + 2 L-Methionine + NADH | cytosol | - | LipA | -
5DOAN: 5'-deoxyadenosine nuclosidase | 5'-Deoxyadenosine + H2O → 5'-deoxyribose + Adenine | cytosol | - | Mtn | -
SHCHF: Sirohydrochlorin ferrochelatase | Fe2+ + Sirohydrochlorin → 3 H+ + Siroheme | cytosol | 4.99.1.4 | CysG | -
S2FE2SR: SUF [2Fe-2S] regeneration | [2Fe-1S] desulfurated iron-sulfur cluster + ATP + H2O + SufBCD scaffold complex + SufSE with bound sulfur → ADP + 5 H+ + Phosphate + SufBCD with bound [2Fe-2S] cluster + SufSE sulfur acceptor complex | cytosol | - | SufB and SufC and SufD and SufE and SufS | -
S2FE2ST: SUF [2Fe-2S] Transfer | 4 H+ + SufBCD with bound [2Fe-2S] cluster → [2Fe-2S] iron-sulfur cluster + SufBCD scaffold complex | cytosol | - | SufA and SufB and SufC and SufD | -
SCYSDS: SUF Cysteine desulfuration | L-Cysteine + SufSE sulfur acceptor complex → L-Alanine + SufSE with bound sulfur | cytosol | - | SufE and SufS | -
AOXSr: 8-amino-7-oxononanoate synthase | L-Alanine + H+ + Pimeloyl-CoA ⇌ 8-Amino-7-oxononanoate + CO2 + CoA | cytosol | 2.3.1.47 | BioF | -
BTS4: Biotin synthase | S-Adenosyl-L-methionine + Dethiobiotin + Sulfur → Biotin + 5'-Deoxyadenosine + H+ + L-Methionine | cytosol | 2.8.1.6 | BioB | -
MOADSUx: MoaD sulfuration (nadh, assumed) | IscS with bound sulfur + MoaD Protein with bound AMP + NADH → AMP + IscS sulfur acceptor protein + MoaD Protein with thiocarboxylate + NAD+ | cytosol | - | IscS and MoaD | -
MPTS: Molybdopterin synthase | Cyclic pyranopterin monophosphate + Copper + 2 MoaD Protein with thiocarboxylate → 5 H+ + 2 MoaD Protein with carboxylate + Molybdopterin | cytosol | - | MoaD and MoaE | -
MPTSS: Molybdopterin synthase sulfurylase | ATP + H+ + MoaD Protein with carboxylate → MoaD Protein with bound AMP + Diphosphate | cytosol | - | MoeB | -
MPTAT: Molybdopterin adenylyltransferase | ATP + H+ + Molybdopterin → Adenylated molybdopterin + Diphosphate | cytosol | 2.7.7.75 | Mog | -
BMOCOS: Bis-molybdenum cofactor synthase | Molybdenum cofactor + Adenylated molybdopterin → AMP + Bis-molybdenum cofactor + Copper | cytosol | - | MoeA | -
BMOGDS1: Bis-molybdopterin guanine dinucleotide synthase (single GDP) | Bis-molybdenum cofactor + GTP + H+ → Bis-molybdopterin mono-guanine dinucleotide + Diphosphate | cytosol | - | MobA or (MobA and MobB) | -
BMOGDS2: Bis-molybdopterin guanine dinucleotide synthase | Bis-molybdopterin mono-guanine dinucleotide + GTP + H+ → Bis-molybdopterin guanine dinucleotide + Diphosphate | cytosol | - | MobA or (MobA and MobB) | -
BWCOS: Tungsten bispterin cofactor synthase | Adenylated molybdopterin + Tungsten binding cofactor → AMP + Tungsten bispterin cofactor + Copper | cytosol | - | MoeA | -
BWCOGDS1: Tungsten bispterin guanine dinucleotide synthase (single GDP) | Tungsten bispterin cofactor + GTP + H+ → Tungsten bispterin cofactor mono-guanine dinucleotide + Diphosphate | cytosol | - | MobA or (MobA and MobB) | -
BWCOGDS2: Tungsten bispterin guanine dinucleotide synthase | Tungsten bispterin cofactor mono-guanine dinucleotide + GTP + H+ → Tungsten bispterin cofactor guanine dinucleotide + Diphosphate | cytosol | - | MobA or (MobA and MobB) | -
MOCOS: Molybdenum cofactor synthase | 2 H+ + Molybdate + Adenylated molybdopterin → AMP + Copper + H2O + Molybdenum cofactor | cytosol | - | MoeA | -
MOCDS: Molybdopterin cytidine dinucleotide synthase | CTP + H+ + Molybdenum cofactor → Molybdopterin cytosine dinucleotide + Diphosphate | cytosol | - | MocA | -
MOGDS: Molybdopterin guanine dinucleotide synthase | GTP + H+ + Molybdenum cofactor → Molybdopterin guanine dinucleotide + Diphosphate | cytosol | - | MobA or (MobA and MobB) | -
WCOS: Tungsten pterin cofactor synthase | 2 H+ + Adenylated molybdopterin + Tungstate → AMP + Copper + H2O + Tungsten binding cofactor | cytosol | - | MoeA | -
THZPSN: Thiazole phosphate synthesis | ATP + L-Cysteine + 1-deoxy-D-xylulose 5-phosphate + L-Tyrosine → 4-Hydroxy-benzyl alcohol + 4-Methyl-5-(2-phosphoethyl)-thiazole + L-Alanine + AMP + CO2 + H2O + H+ + Diphosphate | cytosol | - | IscS and ThiF and (ThiH and ThiG) and ThiI and ThiS | -
GLUCYS: Gamma-glutamylcysteine synthetase | ATP + L-Cysteine + L-Glutamate → ADP + Gamma-L-Glutamyl-L-cysteine + H+ + Phosphate | cytosol | 6.3.2.2 | GshA | -
GTHS: Glutathione synthetase | ATP + Gamma-L-Glutamyl-L-cysteine + Glycine → ADP + Reduced glutathione + H+ + Phosphate | cytosol | 6.3.2.3 | GshB | -
FALGTHLs: Formaldehyde glutathione ligase (spontaneous) | Formaldehyde + Reduced glutathione ⇌ Hydroxymethylglutathione | cytosol | 4.4.1.22 | none (spontaneous) | -
FALDH2: Formaldehyde dehydrogenase | Hydroxymethylglutathione + NAD+ ⇌ S-Formylglutathione + H+ + NADH | cytosol | 1.1.1.284 | FrmA | -
SFGTHi: S-Formylglutathione hydralase | S-Formylglutathione + H2O → Formate + Reduced glutathione + H+ | cytosol | 3.1.2.12 | YeiG or FrmB | -
GTHOr: Glutathione oxidoreductase | Oxidized glutathione + H+ + NADPH ⇌ 2 Reduced glutathione + NADP+ | cytosol | 1.8.1.7 | Gor | -
GLUTRS: Glutamyl-tRNA synthetase | ATP + L-Glutamate + TRNA (Glu) → AMP + L-Glutamyl-tRNA(Glu) + Diphosphate | cytosol | 6.1.1.17, 6.1.1.24 | GltX | -
GLUTRR: Glutamyl-tRNA reductase | L-Glutamyl-tRNA(Glu) + H+ + NADPH → L-Glutamate 1-semialdehyde + NADP+ + TRNA (Glu) | cytosol | 1.2.1.70 | HemA | -
G1SAT: Glutamate-1-semialdehyde aminotransferase | L-Glutamate 1-semialdehyde ⇌ 5-Amino-4-oxopentanoate | cytosol | 5.4.3.8 | HemL | -
PPBNGS: Porphobilinogen synthase | 2 5-Amino-4-oxopentanoate → 2 H2O + H+ + Porphobilinogen | cytosol | 4.2.1.24 | HemB | -
HMBS: Hydroxymethylbilane synthase | H2O + 4 Porphobilinogen → Hydroxymethylbilane + 4 Ammonium | cytosol | 2.5.1.61, 4.3.1.8 | HemC | -
UPP3S: Uroporphyrinogen-III synthase | Hydroxymethylbilane → H2O + Uroporphyrinogen III | cytosol | 4.2.1.75 | HemD | -
UPP3MT: Uroporphyrinogen methyltransferase | 2 S-Adenosyl-L-methionine + Uroporphyrinogen III → 2 S-Adenosyl-L-homocysteine + Dihydrosirohydrochlorin + H+ | cytosol | 2.1.1.107 | HemX or CysG | -
SHCHD2: Sirohydrochlorin dehydrogenase (NAD) | Dihydrosirohydrochlorin + NAD+ → H+ + NADH + Sirohydrochlorin | cytosol | 1.3.1.76 | CysG | -
UPPDC1: Uroporphyrinogen decarboxylase (uroporphyrinogen III) | 4 H+ + Uroporphyrinogen III → 4 CO2 + Coproporphyrinogen III | cytosol | 4.1.1.37 | HemE | -
CPPPGO: Coproporphyrinogen oxidase (O2 required) | Coproporphyrinogen III + 2 H+ + O2 → 2 CO2 + 2 H2O + Protoporphyrinogen IX | cytosol | 1.3.3.3 | HemF | -
PPPGO: Protoporphyrinogen oxidase (aerobic) | 1.5 O2 + Protoporphyrinogen IX → 3 H2O + Protoporphyrin | cytosol | 1.3.3.4 | HemG | -
PPPGO3: Protoporphyrinogen oxidase (anaerobic) | 3 Fumarate + Protoporphyrinogen IX → Protoporphyrin + 3 Succinate | cytosol | 1.3.3.4 | HemG | -
CPPPGO2: Oxygen Independent coproporphyrinogen-III oxidase | 2 S-Adenosyl-L-methionine + Coproporphyrinogen III → 2 CO2 + 2 5'-Deoxyadenosine + 2 L-Methionine + Protoporphyrinogen IX | cytosol | 1.3.98.3, 1.3.99.22 | HemN | -
OHPBAT: O-Phospho-4-hydroxy-L-threonine:2-oxoglutarate aminotransferase | L-Glutamate + 2-Oxo-3-hydroxy-4-phosphobutanoate ⇌ 2-Oxoglutarate + O-Phospho-4-hydroxy-L-threonine | cytosol | 2.6.1.52 | SerC | -
SEPHCHCS: 2-succinyl-5-enolpyruvyl-6-hydroxy-3-cyclohexene-1-carboxylate synthase | 2-Oxoglutarate + H+ + Isochorismate → 2-succinyl-5-enolpyruvyl-6-hydroxy-3-cyclohexene-1-carboxylate + CO2 | cytosol | 2.2.1.9 | MenD | -
SHCHCS3: 2-succinyl-6-hydroxy-2,4-cyclohexadiene 1-carboxylate synthase | 2-succinyl-5-enolpyruvyl-6-hydroxy-3-cyclohexene-1-carboxylate → 2-Succinyl-6-hydroxy-2,4-cyclohexadiene-1-carboxylate + Pyruvate | cytosol | 4.2.99.20 | MenH | -
4HTHRS: 4-Hydroxy-L-threonine synthase | H2O + O-Phospho-4-hydroxy-L-threonine → 4-Hydroxy-L-threonine + Phosphate | cytosol | 4.2.3.1 | ThrC | -
ACPS1: Acyl-carrier protein synthase | Apoprotein + CoA → Acyl carrier protein + H+ + Adenosine 3',5'-bisphosphate | cytosol | 2.7.8.7 | AcpT or AcpS | -
AMPMS2: 4-amino-2-methyl-5-phosphomethylpyrimidine synthetase | 5-amino-1-(5-phospho-D-ribosyl)imidazole + H2O + NAD+ → 4-Amino-2-methyl-5-phosphomethylpyrimidine + 2 Formate + 3 H+ + NADH | cytosol | - | ThiC | -
PMPK: Phosphomethylpyrimidine kinase | 4-Amino-2-methyl-5-phosphomethylpyrimidine + ATP → 2-Methyl-4-amino-5-hydroxymethylpyrimidine diphosphate + ADP | cytosol | 2.7.4.7 | ThiD | -
2MAHMP: 2-Methyl-4-amino-5-hydroxymethylpyrimidine diphosphatase | 2-Methyl-4-amino-5-hydroxymethylpyrimidine diphosphate + H2O → 4-Amino-2-methyl-5-phosphomethylpyrimidine + H+ + Phosphate | cytosol | - | Cof or NudJ | -
BSORx: Biotin sulfoxide reductase | D-biotin d-sulfoxide + H+ + NADH → Biotin + H2O + NAD+ | cytosol | - | BisC | -
BSORy: Biotin sulfoxide reductase | D-biotin d-sulfoxide + H+ + NADPH → Biotin + H2O + NADP+ | cytosol | 1.-.-.- | BisC | -
ASP1DC: Aspartate 1-decarboxylase | L-Aspartate + H+ → Beta-Alanine + CO2 | cytosol | 4.1.1.15, 4.1.1.11 | PanD | -
PANTS: Pantothenate synthase | Beta-Alanine + ATP + (R)-Pantoate → AMP + H+ + (R)-Pantothenate + Diphosphate | cytosol | 6.3.2.1 | PanC | -
PNTK: Pantothenate kinase | ATP + (R)-Pantothenate → D-4'-Phosphopantothenate + ADP + H+ | cytosol | 2.7.1.33 | CoaA | -
PPNCL2: Phosphopantothenate-cysteine ligase | D-4'-Phosphopantothenate + CTP + L-Cysteine → N-((R)-4-Phosphopantothenoyl)-L-cysteine + CMP + H+ + Diphosphate | cytosol | 6.3.2.5 | Dfp | -
PPCDC: Phosphopantothenoylcysteine decarboxylase | N-((R)-4-Phosphopantothenoyl)-L-cysteine + H+ → CO2 + Pantetheine 4'-phosphate | cytosol | 4.1.1.36 | Dfp | -
PTPATi: Pantetheine-phosphate adenylyltransferase | ATP + H+ + Pantetheine 4'-phosphate → Dephospho-CoA + Diphosphate | cytosol | 2.7.7.3 | CoaD | -
DPCOAK: Dephospho-CoA kinase | ATP + Dephospho-CoA → ADP + CoA + H+ | cytosol | 2.7.1.24 | CoaE | -
TPRDCOAS: Triphosphoribosyl-dephospho-CoA synthase | ATP + Dephospho-CoA → 2'-(5''-triphosphoribosyl)-3'-dephospho-CoA + Adenine | cytosol | 2.4.2.52 | CitG | -
CBIAT: Cobinamide adenyltransferase | ATP + Cobinamide + H+ ⇌ Adenosyl cobinamide + Inorganic triphosphate | cytosol | 2.5.1.17 | BtuR | -
ADOCBIK: Adenosyl cobinamide kinase | Adenosyl cobinamide + ATP → Adenosyl cobinamide phosphate + ADP + H+ | cytosol | 2.7.1.156 | CobU | -
ACBIPGT: Adenosyl cobinamide phosphate guanyltransferase | Adenosyl cobinamide phosphate + GTP + H+ → Adenosine-GDP-cobinamide + Diphosphate | cytosol | 2.7.7.62 | CobU | -
ADOCBLS: Adenosylcobalamin 5'-phosphate synthase | Adenosine-GDP-cobinamide + N1-(alpha-D-ribosyl)-5,6-dimethylbenzimidazole → Adenosylcobalamin + GMP + H+ | cytosol | 2.7.8.26 | CobS | -
CBLAT: Cob(I)alamin adenosyltransferase | ATP + Cob(I)alamin + H+ ⇌ Adenosylcobalamin + Inorganic triphosphate | cytosol | 2.5.1.17 | BtuR | -
ASPO3: L-aspartate oxidase | L-Aspartate + Ubiquinone-8 → H+ + Iminoaspartate + Ubiquinol-8 | cytosol | - | NadB | -
QULNS: Quinolinate synthase | Dihydroxyacetone phosphate + Iminoaspartate → 2 H2O + Phosphate + Quinolinate | cytosol | 2.5.1.72 | NadA | -
NNDPR: Nicotinate-nucleotide diphosphorylase (carboxylating) | 2 H+ + 5-Phospho-alpha-D-ribose 1-diphosphate + Quinolinate → CO2 + Nicotinate D-ribonucleotide + Diphosphate | cytosol | 2.4.2.19 | NadC | -
NNDMBRT: Nicotinate-nucleotide dimethylbenzimidazole phosphoribosyltransferase | 5,6-Dimethylbenzimidazole + Nicotinate D-ribonucleotide → N1-(5-Phospho-alpha-D-ribosyl)-5,6-dimethylbenzimidazole + H+ + Nicotinate | cytosol | 2.4.2.21 | CobT | -
RZ5PP: Alpha-ribazole 5-phosphate phosphatase | N1-(5-Phospho-alpha-D-ribosyl)-5,6-dimethylbenzimidazole + H2O → Phosphate + N1-(alpha-D-ribosyl)-5,6-dimethylbenzimidazole | cytosol | 3.1.3.73 | CobC | -
NAMNPP: Nicotinic acid mononucleotide pyrophosphorylase | ATP + H2O + Nicotinate + 5-Phospho-alpha-D-ribose 1-diphosphate → ADP + Nicotinate D-ribonucleotide + Phosphate + Diphosphate | cytosol | 6.3.4.21 | PncB | -
ASPO4: L-aspartate oxidase | L-Aspartate + Menaquinone 8 → H+ + Iminoaspartate + Menaquinol 8 | cytosol | - | NadB | -
ASPO5: L-aspartate oxidase | L-Aspartate + Fumarate → H+ + Iminoaspartate + Succinate | cytosol | 1.5.99 | NadB | -
ASPO6: L-aspartate oxidase | L-Aspartate + O2 → Hydrogen peroxide + H+ + Iminoaspartate | cytosol | 1.4.3.16 | NadB | -
CHRPL: Chorismate pyruvate lyase | Chorismate → 4-Hydroxybenzoate + Pyruvate | cytosol | 4.1.3.40 | UbiC | -
DB4PS: 3,4-Dihydroxy-2-butanone-4-phosphate synthase | D-Ribulose 5-phosphate → 3,4-dihydroxy-2-butanone 4-phosphate + Formate + H+ | cytosol | 4.1.99.12 | RibB | -
RBFSa: Riboflavin synthase | 4-(1-D-Ribitylamino)-5-aminouracil + 3,4-dihydroxy-2-butanone 4-phosphate → 6,7-Dimethyl-8-(1-D-ribityl)lumazine + 2 H2O + Phosphate | cytosol | 2.5.1.9, 2.5.1.78 | RibC | -
RBFSb: Riboflavin synthase | 2 6,7-Dimethyl-8-(1-D-ribityl)lumazine → 4-(1-D-Ribitylamino)-5-aminouracil + Riboflavin | cytosol | 2.5.1.9 | RibE | -
FLVR: Flavin reductase | H+ + NADPH + Riboflavin → NADP+ + Reduced riboflavin | cytosol | 1.5.1.41, 1.5.1.30 | Fre or (CysI and CysJ) | -
FLVRx: Flavin reductase (NAD) | H+ + NADH + Riboflavin → NAD+ + Reduced riboflavin | cytosol | 1.5.1.41, 1.5.1.36 | Fre | -
RBFK: Riboflavin kinase | ATP + Riboflavin → ADP + FMN + H+ | cytosol | 2.7.1.26 | RibF | -
FMNAT: FMN adenylyltransferase | ATP + FMN + H+ → FAD + Diphosphate | cytosol | 2.7.7.2 | RibF | -
FMNRx: FMN reductase | FMN + H+ + NADH → Reduced FMN + NAD+ | cytosol | 1.5.1.41, 1.5.1.42, 1.5.1.36, 1.5.1.39, 1.5.1.- | SsuE or Fre | -
FMNRx2: FMN reductase | FMN + H+ + NADPH → Reduced FMN + NADP+ | cytosol | 1.5.1.38, 1.5.1.39, 1.5.1.- | Fre or SsuE or (CysI and CysJ) | -
DHBSH: 2,3-dihydroxybenzoylserine hydrolase | 2,3-dihydroxybenzoylserine + H2O → 2,3-Dihydroxybenzoate + L-Serine | cytosol | - | - | -
DHBD: 2,3-dihydro-2,3-dihydroxybenzoate dehydrogenase | 2,3-Dihydro-2,3-dihydroxybenzoate + NAD+ ⇌ 2,3-Dihydroxybenzoate + H+ + NADH | cytosol | 1.3.1.28 | EntA | -
DHBS: 2,3-dihydroxybenzoate adenylate synthase | 2,3-Dihydroxybenzoate + ATP + H+ → (2,3-Dihydroxybenzoyl)adenylate + Diphosphate | cytosol | 2.7.7.58 | EntE | -
ENTCS: Enterochelin synthase | 3 (2,3-Dihydroxybenzoyl)adenylate + 3 L-seryl-AMP → 6 AMP + Enterochelin + 9 H+ | cytosol | - | EntD | -
SERASr: (L-seryl)adenylate synthase | ATP + H+ + L-Serine ⇌ Diphosphate + L-seryl-AMP | cytosol | - | EntF | -
DXYLK: 1-Deoxy-D-xylulose kinase | ATP + 1-deoxy-D-xylulose → ADP + 1-deoxy-D-xylulose 5-phosphate + H+ | cytosol | 2.7.1 | XylB | -
E4PD: Erythrose 4-phosphate dehydrogenase | D-Erythrose 4-phosphate + H2O + NAD+ ⇌ 4-Phospho-D-erythronate + 2 H+ + NADH | cytosol | 1.2.1.72 | Epd or GapA | -
PERD: Erythronate 4-phosphate (4per) dehydrogenase | 4-Phospho-D-erythronate + NAD+ ⇌ H+ + NADH + 2-Oxo-3-hydroxy-4-phosphobutanoate | cytosol | 1.1.1.290 | PdxB | -
CPMPS: Cyclic pyranopterin monophosphate synthase | GTP + H2O → Cyclic pyranopterin monophosphate + Diphosphate | cytosol | 4.1.99.18 | MoaA and MoaC | -
FADRx: FAD reductase | FAD + H+ + NADH → FADH2 + NAD+ | cytosol | 1.5.1.37, 1.5.1.36, 1.5.1.45 | Fre | -
FADRx2: FAD reductase | FAD + H+ + NADPH → FADH2 + NADP+ | cytosol | 1.5.1.45, 1.5.1.30 | CysI and CysJ | -
GDPDPK: GDP diphosphokinase | ATP + GDP → AMP + H+ + Guanosine 3',5'-bis(diphosphate) | cytosol | 2.7.6.5 | RelA or SpoT | -
PPGPPDP: Guanosine-3',5'-bis(diphosphate) 3'-diphosphatase | H2O + Guanosine 3',5'-bis(diphosphate) → GDP + Diphosphate | cytosol | 3.1.7.2 | SpoT | -
GTHRDHpp: Glutathione hydralase (periplasmic) | Reduced glutathione + H2O → Cys Gly + L-Glutamate | periplasm | 3.4.19.13 | Ggt | -
GTPCI: GTP cyclohydrolase I | GTP + H2O → 2-Amino-4-hydroxy-6-(erythro-1,2,3-trihydroxypropyl)dihydropteridine triphosphate + Formate + H+ | cytosol | 3.5.4.16 | FolE | -
DHPTPE: Dihydroneopterin triphosphate 2'-epimerase | 2-Amino-4-hydroxy-6-(erythro-1,2,3-trihydroxypropyl)dihydropteridine triphosphate ⇌ Dihydromonapterin-triphosphate | cytosol | 5.1.99. | FolX | -
DNTPPA: Dihydroneopterin triphosphate pyrophosphatase | 2-Amino-4-hydroxy-6-(erythro-1,2,3-trihydroxypropyl)dihydropteridine triphosphate + H2O → Dihydroneopterin monophosphate + H+ + Diphosphate | cytosol | 3.6.1.67 | MutT or NudB | -
DNMPPA: Dihydroneopterin monophosphate dephosphorylase | Dihydroneopterin monophosphate + H2O → Dihydroneopterin + Phosphate | cytosol | 3.6.1.- | - | -
DHNPA2r_copy1: Dihydroneopterin aldolase reversible | Dihydroneopterin ⇌ 6-hydroxymethyl dihydropterin + Glycolaldehyde | cytosol | 4.1.2.25 | FolB | -
HPPK2: 6-hydroxymethyl-dihydropterin pyrophosphokinase | 6-hydroxymethyl dihydropterin + ATP → 6-hydroxymethyl-dihydropterin pyrophosphate + AMP + H+ | cytosol | 2.7.6.3 | FolK | -
DHNPTE: Dihydroneopterin epimerase | Dihydroneopterin ⇌ Dihydromonapterin | cytosol | - | FolB | -
DHMPTR: Dihydromonapterin reductase | Dihydromonapterin + H+ + NADPH → NADP+ + Tetrahydromonapterin | cytosol | - | FolM | -
DHNPA2r_copy2: Dihydroneopterin aldolase reversible | Dihydroneopterin → 6-hydroxymethyl dihydropterin + Glycolaldehyde | cytosol | 4.1.2.25 | FolB | -
CPH4S: 6-carboxy-5,6,7,8-tetrahydropterin synthase | 2-Amino-4-hydroxy-6-(erythro-1,2,3-trihydroxypropyl)dihydropteridine triphosphate + H2O → Acetaldehyde + 6-carboxy-5,6,7,8-tetrahydropterin + H+ + Inorganic triphosphate | cytosol | 4.1.2.50 | QueD | -
CDGS: 7-deaza-7-carboxyguanine synthase | 6-carboxy-5,6,7,8-tetrahydropterin + H+ → 7-deaza-7-carboxyguanine + Ammonium | cytosol | 4.3.99.3 | - | -
CCGS: 7-cyano-7-carbaguanine synthase | ATP + 7-deaza-7-carboxyguanine + Ammonium → ADP + H2O + H+ + Phosphate + 7-cyano-7-carbaguanine | cytosol | 6.3.4.20 | QueC | -
CDGR: 7-cyano-7-deazaguanine reductase | 3 H+ + 2 NADPH + 7-cyano-7-carbaguanine → 2 NADP+ + 7-aminomethyl-7-deazaguanine | cytosol | 1.7.1.13 | QueF | -
GTPCII2: GTP cyclohydrolase II (25drapp) | GTP + 3 H2O → 2,5-Diamino-6-(ribosylamino)-4-(3H)-pyrimidinone 5'-phosphate + Formate + 2 H+ + Diphosphate | cytosol | 3.5.4.25 | RibA | -
DHPPDA2: Diaminohydroxyphosphoribosylaminopryrimidine deaminase (25drapp) | 2,5-Diamino-6-(ribosylamino)-4-(3H)-pyrimidinone 5'-phosphate + H2O + H+ → 5-Amino-6-(5'-phosphoribosylamino)uracil + Ammonium | cytosol | 3.5.4.26 | RibD | -
APRAUR: 5-amino-6-(5-phosphoribosylamino)uracil reductase | 5-Amino-6-(5'-phosphoribosylamino)uracil + H+ + NADPH → 5-Amino-6-(5'-phosphoribitylamino)uracil + NADP+ | cytosol | 1.1.1.193 | RibD | -
PMDPHT: Pyrimidine phosphatase | 5-Amino-6-(5'-phosphoribitylamino)uracil + H2O → 4-(1-D-Ribitylamino)-5-aminouracil + Phosphate | cytosol | 3.1.3.104, 3.1.3.- | - | -
GTPDPK: GTP diphosphokinase | ATP + GTP → AMP + Guanosine 3'-diphosphate 5'-triphosphate + H+ | cytosol | 2.7.6.5 | RelA | -
GDPTPDP: Guanosine 3'-diphosphate 5'-triphosphate 3'-diphosphatase | Guanosine 3'-diphosphate 5'-triphosphate + H2O → GTP + Diphosphate | cytosol | 3.1.7.2 | SpoT | -
GTPDPDP: Guanosine-5'-triphosphate,3'-diphosphate diphosphatase | Guanosine 3'-diphosphate 5'-triphosphate + H2O → H+ + Phosphate + Guanosine 3',5'-bis(diphosphate) | cytosol | 3.6.1.40, 3.6.1.11 | Gpp | -
ICHORS_copy1: Isochorismate synthase | Chorismate ⇌ Isochorismate | cytosol | 5.4.4.2 | MenF | -
ICHORT: Isochorismatase | H2O + Isochorismate → 2,3-Dihydro-2,3-dihydroxybenzoate + Pyruvate | cytosol | 3.3.2.1 | EntB | -
ICHORS_copy2: Isochorismate synthase | Chorismate → Isochorismate | cytosol | 5.4.4.2 | EntC | -
HETZK: Hydroxyethylthiazole kinase | 4-Methyl-5-(2-hydroxyethyl)-thiazole + ATP → 4-Methyl-5-(2-phosphoethyl)-thiazole + ADP + H+ | cytosol | 2.7.1.50 | ThiM | -
HMPK1: Hydroxymethylpyrimidine kinase (ATP) | 4-Amino-5-hydroxymethyl-2-methylpyrimidine + ATP → 4-Amino-2-methyl-5-phosphomethylpyrimidine + ADP + H+ | cytosol | 2.7.1.49 | ThiD or PdxK | -
LIPATPT: Lipoate-ATP adenylate transferase | ATP + Lipoate → Lipoyl-AMP + Diphosphate | cytosol | 6.3.1.20, 2.7.7.63 | LplA | -
LIPAMPL: Lipoyl-adenylate protein ligase | Lipoyl-AMP → AMP + Lipoate (protein bound) | cytosol | - | LplA | -
LIPOCT: Lipoyl(octanoyl) transferase | H+ + Octanoyl-ACP (n-C8:0ACP) → Acyl carrier protein + Octanoate (protein bound) | cytosol | - | LipB | -
MALCOAMT: Malonyl-CoA methyltransferase | S-Adenosyl-L-methionine + Malonyl CoA → S-Adenosyl-L-homocysteine + Malonyl-CoA methyl ester | cytosol | - | BioC | -
OGMEACPS: 3-Oxo-glutaryl-[ACP] methyl ester synthase | H+ + Malonyl-[acyl-carrier protein] + Malonyl-CoA methyl ester → CO2 + CoA + 3-Oxo-glutaryl-[acyl-carrier protein] methyl ester | cytosol | - | FabH | -
OGMEACPR: 3-Oxo-glutaryl-[ACP] methyl ester reductase | H+ + NADPH + 3-Oxo-glutaryl-[acyl-carrier protein] methyl ester → 3-Hydroxyglutaryl-[acyl-carrier protein] methyl ester + NADP+ | cytosol | - | FabG | -
OGMEACPD: 3-Oxo-glutaryl-[ACP] methyl ester dehydratase | 3-Hydroxyglutaryl-[acyl-carrier protein] methyl ester → Enoylglutaryl-[acyl-carrier protein] methyl ester + H2O | cytosol | 4.2.1.59 | FabZ | -
EGMEACPR: Enoylglutaryl-[ACP] methyl ester reductase | Enoylglutaryl-[acyl-carrier protein] methyl ester + H+ + NADPH → Glutaryl-[acyl-carrier protein] methyl ester + NADP+ | cytosol | 1.3.1.10 | FabI | -
OPMEACPS: 3-Oxo-pimeloyl-[ACP] methyl ester synthase | Glutaryl-[acyl-carrier protein] methyl ester + H+ + Malonyl-[acyl-carrier protein] → Acyl carrier protein + CO2 + 3-Oxo-pimeloyl-[acyl-carrier protein] methyl ester | cytosol | - | FabB | -
OPMEACPR: 3-Oxo-pimeloyl-[ACP] methyl ester reductase | H+ + NADPH + 3-Oxo-pimeloyl-[acyl-carrier protein] methyl ester → 3-Hydroxypimeloyl-[acyl-carrier protein] methyl ester + NADP+ | cytosol | - | FabG | -
OPMEACPD: 3-Oxo-pimeloyl-[ACP] methyl ester dehydratase | 3-Hydroxypimeloyl-[acyl-carrier protein] methyl ester → Enoylpimeloyl-[acyl-carrier protein] methyl ester + H2O | cytosol | 4.2.1.59 | FabZ | -
EPMEACPR: Enoylpimeloyl-[ACP] methyl ester reductase | Enoylpimeloyl-[acyl-carrier protein] methyl ester + H+ + NADPH → NADP+ + Pimeloyl-[acyl-carrier protein] methyl ester | cytosol | 1.3.1.10 | FabI | -
PMEACPE: Pimeloyl-[ACP] methyl ester esterase | H2O + Pimeloyl-[acyl-carrier protein] methyl ester → Methanol + Pimeloyl-[acyl-carrier protein] | cytosol | 3.1.1.85 | BioH | -
MOHMT: 3-methyl-2-oxobutanoate hydroxymethyltransferase | 3-Methyl-2-oxobutanoate + H2O + 5,10-Methylenetetrahydrofolate → 2-Dehydropantoate + 5,6,7,8-Tetrahydrofolate | cytosol | 2.1.2.11 | PanB | -
DPR: 2-dehydropantoate 2-reductase | 2-Dehydropantoate + H+ + NADPH → NADP+ + (R)-Pantoate | cytosol | 1.1.1.169 | PanE or IlvC | -
NADDP: NAD diphosphatase | H2O + NAD+ → AMP + 2 H+ + NMN | cytosol | 3.6.1.22, 3.6.1.9 | NudC or LigA | -
NMNAT: Nicotinamide-nucleotide adenylyltransferase | ATP + H+ + NMN → NAD+ + Diphosphate | cytosol | 2.7.7.18, 2.7.7.1 | NadR or NadD | -
NMNDA: Nicotinamide-nucleotide amidase | H2O + NMN → Ammonium + Nicotinate D-ribonucleotide | cytosol | 3.5.1.42 | - | -
NMNN: NMN nucleosidase | H2O + NMN → H+ + Nicotinamide + Alpha-D-Ribose 5-phosphate | cytosol | 3.2.2.14 | - | -
NNAM: Nicotinamidase | H2O + Nicotinamide → Nicotinate + Ammonium | cytosol | 3.5.1.19 | PncA | -
OCTNLL: Octanoate non-lipoylated apo domain ligase | ATP + H+ + Octanoate (n-C8:0) → AMP + Octanoate (protein bound) + Diphosphate | cytosol | - | LplA | -
NADK: NAD kinase | ATP + NAD+ → ADP + H+ + NADP+ | cytosol | 2.7.1.23 | NadK | -
NADN: NAD nucleosidase | H2O + NAD+ → ADPribose + H+ + Nicotinamide | cytosol | 3.5.1.-, 3.2.2.5, 3.2.2.6 | - | -
NADPPPS: NADP phosphatase | H2O + NADP+ → NAD+ + Phosphate | cytosol | 3.1.3.2, 3.1.3.-, 3.1.3.1 | - | -
NADS1: NAD synthase (nh3) | ATP + Deamino-NAD+ + Ammonium → AMP + H+ + NAD+ + Diphosphate | cytosol | 6.3.5.1, 6.3.1.5 | NadE | -
TYRL: Tyrosine lyase | S-Adenosyl-L-methionine + NADPH + L-Tyrosine → P-Cresol + 5'-Deoxyadenosine + Dehydroglycine + H+ + L-Methionine + NADP+ | cytosol | 4.1.99.19 | ThiG | -
TMK: Thiamine kinase | ATP + Thiamin → ADP + H+ + Thiamin monophosphate | cytosol | 2.7.1.89 | ThiK | -